Organism: Homo sapiens
Category: Metabolite Pathway / Drug Action

Compounds and other labels in the diagram:
Famciclovir

Pathway: Famciclovir Drug Metabolism Action Pathway (SMP0142883)